Organism: Xenopus laevis (African clawed frog)

Sub-pathway: sarcosine from betaine
Step 1 of 2: Betaine--homocysteine S-methyltransferase 1, gene bhmt, UniProt Q5XGM3, EC 2.1.1.5
  L-homocysteine + glycine betaine = N,N-dimethylglycine + L-methionine [RHEA:22336]
  Cofactors: Zn(2+)
  Location: Cytoplasm

Pathway: betaine degradation (amine and polyamine degradation) in Xenopus laevis (African clawed frog).
